HOXA3 (homeobox A3)
Homo sapiens, CollecTRI2

Regulator class: DNA-binding transcription factor
Content: signed links from curated resources and from text mining of abstracts (ExTRI2); counts in brackets are statements of an increase or a decrease

Activated targets (11):
- HOXD13 (homeobox D13): ExTRI2; PMID 30714224
- IL7 (interleukin 7): ExTRI2; PMID 12241558
- JAG1 (jagged canonical Notch ligand 1): ExTRI2; PMID 29073173
- KDM6A (lysine demethylase 6A): ExTRI2; PMID 36215227
- KITLG (KIT ligand): ExTRI2; PMID 12241558
- MMP14 (matrix metallopeptidase 14): ExTRI2; PMID 15914537, 25302136
- PAX1 (paired box 1): ExTRI2; PMID 7635047
- PLAUR (plasminogen activator, urokinase receptor): ExTRI2; PMID 25302136, 15914537
- SHH (sonic hedgehog signaling molecule): ExTRI2; PMID 30714224
- TP63 (tumor protein p63): ExTRI2; PMID 30714224
- WNT5A (Wnt family member 5A): ExTRI2; PMID 30714224

Repressed targets (12):
- HMOX1 (heme oxygenase 1): ExTRI2 (0 up, 5 down); PMID 34851144
- GCM2 (GCM transcription factor 2): ExTRI2 (1 up, 1 down); PMID 11476574
- PTHLH (parathyroid hormone like hormone): ExTRI2; PMID 11306604
- TOLLIP (toll interacting protein): ExTRI2; PMID 19544454
- FOXN1 (forkhead box N1): ExTRI2; PMID 11476574
- MYD88 (MYD88 innate immune signal transduction adaptor): ExTRI2; PMID 19544454
- RUNX1 (RUNX family transcription factor 1): ExTRI2 (1 up, 1 down); PMID 29073173, 31626638
- CXCL12 (C-X-C motif chemokine ligand 12): ExTRI2; PMID 25302136
- CCL2 (C-C motif chemokine ligand 2): ExTRI2; PMID 25302136
- GJA1 (gap junction protein alpha 1): ExTRI2; PMID 15714286
- IRX3 (iroquois homeobox 3): ExTRI2; PMID 12756180
- IFNB1 (interferon beta 1): ExTRI2; PMID 34851144

Targets with no sign in the literature, given a positive sign by the database's default rules (13):
- BMP4 (bone morphogenetic protein 4): ExTRI2; PMID 25249461
- CDH6 (cadherin 6): ExTRI2; PMID 9126293
- CTH (cystathionine gamma-lyase): ExTRI2; PMID 27865915
- FGF8 (fibroblast growth factor 8): ExTRI2; PMID 25249461
- GATA2 (GATA binding protein 2): GEREDB; PMID 17708765
- GLI3 (GLI family zinc finger 3): ExTRI2; PMID 27865915
- HK2 (hexokinase 2): ExTRI2; PMID 36215227
- NLRP3 (NLR family pyrin domain containing 3): ExTRI2; PMID 33100331
- PKM (pyruvate kinase M1/2): ExTRI2; PMID 36215227
- SPI1 (Spi-1 proto-oncogene): ExTRI2; PMID 27342843
- STAT6 (signal transducer and activator of transcription 6): ExTRI2; PMID 27342843
- TBX1 (T-box transcription factor 1): ExTRI2; PMID 25249461
- TNF (tumor necrosis factor): ExTRI2; PMID 31626638
